Transport in Escherichia coli IHE3034
Subsystem of iECOK1_1307, a genome-scale metabolic model of Escherichia coli IHE3034. It holds 15 reactions and 14 genes.

1. Octadecenoate transport via proton symport
   H+ [periplasm] + Octadecenoate (n-C18:1) [periplasm] -> H+ [cytosol] + Octadecenoate (n-C18:1) [cytosol]
   Genes: ECOK1_2626
   MetaNetX MNXR102143

2. Glycine betaine transport via proton symport (periplasm)
   Glycine betaine [periplasm] + H+ [periplasm] <-> Glycine betaine [cytosol] + H+ [cytosol]
   Genes: proP
   MetaNetX MNXR100315

3. Tricarballylate transport into periplasm
   Tricarballylate [extracellular space] -> Tricarballylate [periplasm]
   MetaNetX MNXR104738

4. Hexadecanoate transport via proton symport
   H+ [periplasm] + Hexadecanoate (n-C16:0) [periplasm] -> H+ [cytosol] + Hexadecanoate (n-C16:0) [cytosol]
   Genes: ECOK1_2625
   MetaNetX MNXR100583

5. L-leucine transport in via sodium symport
   L-Leucine [periplasm] + Sodium [periplasm] <-> L-Leucine [cytosol] + Sodium [cytosol]
   Genes: brnQ
   Rhea 29264, 29263; MetaNetX MNXR101056

6. 1-deoxy-d-xyluose transport
   1-deoxy-D-xylulose [extracellular space] <-> 1-deoxy-D-xylulose [periplasm]
   Genes: phoE or ompN or ompC
   Rhea 28449, 28448; MetaNetX MNXR97833

7. Chitobiose transport via PTS
   Chitobiose [periplasm] + Phosphoenolpyruvate [cytosol] -> Chitobiose-6-phosphate [cytosol] + Pyruvate [cytosol]
   Genes: chbA and chbB and chbC and ptsH and ptsI
   MetaNetX MNXR96715 Closed in the default model.

8. Nicotinamide riboside transport
   N Ribosylnicotinamide [periplasm] -> N Ribosylnicotinamide [cytosol]
   Genes: pnuC
   Rhea 33166, 33165; MetaNetX MNXR104059

9. Octadecanoate transport via proton symport
   H+ [periplasm] + Octadecanoate (n-C18:0) [periplasm] -> H+ [cytosol] + Octadecanoate (n-C18:0) [cytosol]
   Genes: ECOK1_2626
   MetaNetX MNXR102142

10. L-gulonate transport
   L-gulonate [extracellular space] <-> L-gulonate [periplasm]
   Genes: phoE or ompN or ompC
   MetaNetX MNXR100474

11. Tetradecanoate transport via proton symport
   H+ [periplasm] + Tetradecanoate (n-C14:0) [periplasm] -> H+ [cytosol] + Tetradecanoate (n-C14:0) [cytosol]
   Genes: ECOK1_2628
   MetaNetX MNXR104971

12. Dodecanoate transport via proton symport
   Dodecanoate (n-C12:0) [periplasm] + H+ [periplasm] -> Dodecanoate (n-C12:0) [cytosol] + H+ [cytosol]
   Genes: ECOK1_2628
   MetaNetX MNXR97210

13. Myo-inositol transport
   H+ [periplasm] + Myo-Inositol [periplasm] -> H+ [cytosol] + Myo-Inositol [cytosol]
   MetaNetX MNXR100841

14. Inositol transport in via proton symport
   H+ [extracellular space] + Myo-Inositol [extracellular space] <-> H+ [cytosol] + Myo-Inositol [cytosol]
   MetaNetX MNXR100841

15. 4-hydroxy-L-threonine transport
   4-Hydroxy-L-threonine [extracellular space] <-> 4-Hydroxy-L-threonine [periplasm]
   Genes: phoE or ompN or ompC
   MetaNetX MNXR95025